Caption: Glasdegib inhibition of the Hedgehog signaling pathway. HH: Hedgehog. PTCH: Patched receptor. SMO: smoothened receptor. SUFU: suppressor of fused protein. GLI: glioma-associated oncogene protein. GLIr: repressor form of GLI. Created with BioRender.com based on information in [].
Paper: FDA-Approved Drugs for Hematological Malignancies—The Last Decade Review. Aleksandra Sochacka-Ćwikła, et al. Cancers (Basel). 2022 Jan;14(1):87. PMC8750348, F5
Pathway figure: FDA-Approved Drugs for Hematological Malignancies—The Last Decade Review
